Dipyridamole
Sus scrofa, Comparative Toxicogenomics Database, MeSH D004176

Effects on cell and tissue processes:
- Dipyridamole results in decreased regulation of blood pressure, in Cardiovascular System (PMID 9702911)
